EC 1.14.15.28: cholest-4-en-3-one 26-monooxygenase [(25R)-3-oxocholest-4-en-26-oate forming]

Class: Oxidoreductases (EC 1.-.-.-) > Acting on paired donors, with incorporation or reduction of molecular oxygen. The oxygen incorporated need not be derived from O2 (EC 1.14.-.-) > With reduced iron-sulfur protein as one donor, and incorporation of one atom of oxygen (EC 1.14.15.-)
Reaction catalysed:
- cholest-4-en-3-one + 6 reduced [2Fe-2S]-[ferredoxin] + 3 O2 + 5 H(+) = (25R)-3-oxocholest-4-en-26-oate + 6 oxidized [2Fe-2S]-[ferredoxin] + 4 H2O
Rhea reactions: cholest-4-en-3-one + 6 reduced [2Fe-2S]-[ferredoxin] + 3 O2 + 5 H(+) = (25R)-3-oxocholest-4-en-26-oate + 6 oxidized [2Fe-2S]-[ferredoxin] + 4 H2O (RHEA:49996)
Comments:
- This cytochrome P450 (heme-thiolate) enzyme, found in several bacterial pathogens, is involved in degradation of the host cholesterol.
- It catalyzes the hydroxylation of the C-26 carbon, followed by oxidation of the alcohol to the carboxylic acid via the aldehyde intermediate, initiating the degradation of the alkyl side-chain of cholesterol.
- The products are exclusively in the (25R) conformation.
- The enzyme also accepts cholesterol as a substrate. cf. 1.14.15.29.
- The enzyme can receive electrons from ferredoxin reductase in vitro, its natural electron donor is not known yet.
- Formerly EC 1.14.13.221.
Cofactors recorded on its proteins: heme (6)
Pathways recorded on its proteins:
- Lipid metabolism; branched-chain fatty acid metabolism (3)
- Steroid metabolism; cholesterol degradation (3)

Swiss-Prot proteins (6 in 4 organisms):
- Mycobacterium bovis (strain ATCC BAA-935 / AF2122/97): cyp124 (P0A517)
- Mycobacterium tuberculosis (strain ATCC 25618 / H37Rv): cyp124 (P9WPP3), cyp142 (P9WPL5)
- Mycobacterium tuberculosis (strain CDC 1551 / Oshkosh): cyp124 (P9WPP2), cyp142 (P9WPL4)
- Mycolicibacterium smegmatis (strain ATCC 700084 / mc(2)155) (Mycobacterium smegmatis): cyp142 (A0R4Q6)
